Regulated entity: MTERF4-NSUN4 mitochondiral ribosomal assembly complex
Type: complex
Organism: Homo sapiens
Identifier: SIGNOR-C602
Members: MTERF4, NSUN4

Curated causal relations that act on it:
1. MTERF4 (Transcription termination factor 4, mitochondrial) is a component of MTERF4-NSUN4 mitochondiral ribosomal assembly complex (complex).
  Evidence (PMID 22949673; Homo sapiens): We recently showed that a member of the mitochondrial transcription termination factor (MTERF) family of proteins, MTERF4, recruits NSUN4, a 5-methylcytosine RNA methyltransferase, to the large ribosomal subunit in a process crucial for mitochondrial ribosome biogenesis. Here, we describe the 3D crystal structure of the human MTERF4-NSUN4 complex determined to 2.9 Å resolution.
2. NSUN4 (5-cytosine rRNA methyltransferase NSUN4) is a component of MTERF4-NSUN4 mitochondiral ribosomal assembly complex (complex).
  Evidence (PMID 22949673; Homo sapiens): We recently showed that a member of the mitochondrial transcription termination factor (MTERF) family of proteins, MTERF4, recruits NSUN4, a 5-methylcytosine RNA methyltransferase, to the large ribosomal subunit in a process crucial for mitochondrial ribosome biogenesis. Here, we describe the 3D crystal structure of the human MTERF4-NSUN4 complex determined to 2.9 Å resolution.